cytochrome c oxidase assembly factor 3, fungi type
KEGG ortholog K18176
Symbol: COA3

## Functional classification
  KEGG Orthology (KO) > Brite Hierarchies > Protein families: genetic information processing > Mitochondrial biogenesis
  Mitochondrial biogenesis > Mitochondrial quality control factors > Mitochondrial respiratory chain complex assembly factors > Complex-IV assembly factors

## Genes in model organisms
  Saccharomyces cerevisiae (budding yeast): COA3
  Schizosaccharomyces pombe (fission yeast): coa3

## References
  Mick DU et al. Coa3 and Cox14 are essential for negative feedback regulation of COX1 translation in mitochondria. J Cell Biol 191:141-54 (2010) doi:10.1083/jcb.201007026
